Participants:
- 3-methylundecanoate: CHEBI:84184; formula C12H23O2, charge -1; SMILES CCCCCCCCC(C)CC(=O)[O-]
- ATP [ATP(4−)]: CHEBI:30616; formula C10H12N5O13P3, charge -4; SMILES Nc1ncnc2c1ncn2[C@@H]1O[C@H](COP(=O)([O-])OP(=O)([O-])OP(=O)([O-])[O-])[C@@H](O)[C@H]1O
- CoA [coenzyme A(4−)]: CHEBI:57287; formula C21H32N7O16P3S, charge -4; SMILES CC(C)(COP(=O)([O-])OP(=O)([O-])OC[C@H]1O[C@@H](n2cnc3c(N)ncnc32)[C@H](O)[C@@H]1OP(=O)([O-])[O-])[C@@H](O)C(=O)NCCC(=O)NCCS
- 3-methylundecanoyl-CoA [3-methylundecanoyl-CoA(4−)]: CHEBI:84183; formula C33H54N7O17P3S, charge -4; SMILES CCCCCCCCC(C)CC(=O)SCCNC(=O)CCNC(=O)[C@H](O)C(C)(C)COP(=O)([O-])OP(=O)([O-])OC[C@H]1O[C@@H](n2cnc3c(N)ncnc32)[C@H](O)[C@@H]1OP(=O)([O-])[O-]
- AMP [adenosine 5'-monophosphate(2−)]: CHEBI:456215; formula C10H12N5O7P, charge -2; SMILES Nc1ncnc2c1ncn2[C@@H]1O[C@H](COP(=O)([O-])[O-])[C@@H](O)[C@H]1O
- diphosphate [diphosphate(3−)]: CHEBI:33019; formula HO7P2, charge -3; SMILES O=P([O-])([O-])OP(=O)([O-])O
Reaction SMILES (left to right): CCCCCCCCC(C)CC(=O)[O-].NC1=NC=NC2=C1N=CN2[C@@H]1O[C@H](COP(=O)([O-])OP(=O)([O-])OP(=O)([O-])[O-])[C@@H](O)[C@H]1O.CC(C)(COP(=O)([O-])OP(=O)([O-])OC[C@H]1O[C@@H](N2C=NC3=C2N=CN=C3N)[C@H](O)[C@@H]1OP(=O)([O-])[O-])[C@@H](O)C(=O)NCCC(=O)NCCS>>CCCCCCCCC(C)CC(=O)SCCNC(=O)CCNC(=O)[C@H](O)C(C)(C)COP(=O)([O-])OP(=O)([O-])OC[C@H]1O[C@@H](N2C=NC3=C2N=CN=C3N)[C@H](O)[C@@H]1OP(=O)([O-])[O-].NC1=NC=NC2=C1N=CN2[C@@H]1O[C@H](COP(=O)([O-])[O-])[C@@H](O)[C@H]1O.O=P([O-])([O-])OP(=O)([O-])O
Status: approved, chemically balanced.

Enzymes curated in Swiss-Prot (2 proteins, 1 organisms):
- Mycobacterium tuberculosis (strain ATCC 25618 / H37Rv): fadD6, Medium/long-chain-fatty-acid--CoA ligase FadD6 (O05307; physiological direction left-to-right; experimental; PMID:15984864); fadD19, Medium/long-chain-fatty-acid--CoA/3-oxocholest-4-en-26-oate--CoA ligase (P9WQ51; physiological direction left-to-right; experimental; PMID:15984864)

Literature: PMID:15984864

These participants make up RHEA:44196: 3-methylundecanoate + ATP + CoA = 3-methylundecanoyl-CoA + AMP + diphosphate
Gene Ontology function: GO:0120515 fatty acid-CoA ligase activity
Specific form of: 3-methyl fatty acid + ATP + CoA = a 3-methyl fatty acyl-CoA + AMP + diphosphate (RHEA:44004)
